Pathway figure: Working model of resistance, tolerance, and persistence regulation in C
Paper: Echinocandin tolerance and persistence in vitro are regulated by calcineurin signaling in Candida glabrata. Abigail A. Harrington, et al. mBio. 2026 Jan;17(1). PMC12802179, F9

Caption: Working model of resistance, tolerance, and persistence regulation in C. glabrata (strain BG2). Echinocandins and manogepix activate calcineurin signaling weakly and strongly, respectively, by engaging their cellular targets and generating stresses. In turn, calcineurin activates Crz1 and unknown targets that regulate echinocandin resistance and tolerance, respectively. Increased tolerance may allow time for the development of persistence. All these effects are strongly blocked by the calcineurin inhibitor, FK506. However, the HOG signaling pathway negatively regulates tolerance and persistence, independent of calcineurin signaling, through unknown effectors. HOG signaling is naturally compromised in strain CBS138 (not shown). Created in BioRender
